Pathway: ppGpp biosynthesis
Organism: Bacillus subtilis (strain 168)

Class: Purine metabolism

Sub-pathway: ppGpp from GTP
Step 1 of 2: GTP pyrophosphokinase, gene relA (BSU27600), UniProt O54408, EC 2.7.6.5
  GTP + ATP = guanosine 3'-diphosphate 5'-triphosphate + AMP [RHEA:22088]
  Regulation: Activated by the cyclic di-AMP (c-di-AMP) receptor DarB in the absence of c-di-AMP.
  Function: In eubacteria ppGpp (guanosine 3'-diphosphate 5'-diphosphate) is a mediator of the stringent response that coordinates a variety of cellular activities in response to changes in nutritional abundance. This enzyme catalyzes the formation of pppGpp which is then hydrolyzed to form ppGpp, it is probably the hydrolysis activity that is required for optimal growth (Probable).
Step 1 of 2: GTP pyrophosphokinase YjbM, gene yjbM (BSU11600), UniProt O31611, EC 2.7.6.5
  GTP + ATP => guanosine 3'-diphosphate 5'-triphosphate + AMP [RHEA:22088] PMID:26460002
  GDP + ATP => guanosine 3',5'-bis(diphosphate) + AMP [RHEA:28098] PMID:26460002
  Regulation: Allosterically regulated by its own products; pppGpp simulates synthesis 10-fold more than ppGpp. 2 pppGpp molecules bind in a regulatory cleft in the middle of the tetramer in an asymmetric manner. There is a specific contact of Lys-25 to the gamma-phosphate of pppGpp, explaining why pppGpp stimulates activity but ppGpp does not (PubMed:26460002).
Step 1 of 2: GTP pyrophosphokinase YwaC, gene ywaC (BSU38480), UniProt P39583, EC 2.7.6.5
  GTP + ATP = guanosine 3'-diphosphate 5'-triphosphate + AMP [RHEA:22088]
  Function: Functions as a (p)ppGpp synthase; GDP can be used instead of GTP, resulting in an increase of (p)ppGpp synthesis (PubMed:18067544). Overexpression in relA mutants (triple relA-yjbM-ywaC deletions and single relA deletions) leads to growth arrest; GTP levels fall drastically, various guanine-related nucleotides are synthesized (ppGp or pGpp), the cellular transcriptional profile changes dramatically and 70S ribosome dimerization occurs (PubMed:22950019). Overexpression in the presence of a wild-type relA gene does not have these effects (PubMed:22950019). In eubacteria ppGpp (guanosine 3'-diphosphate 5'-diphosphate) is a mediator of the stringent response that coordinates a variety of cellular activities in response to changes in nutritional abundance. activities in response to changes in nutritional abundance. YwaC has probably a minor role in stringent response (PubMed:18067544).
